MAGOH-RBM8A complex
Homo sapiens, CORUM

Y14 and Magoh form an extremely stable heterodimer. Magoh binds with high affinity to the RNP motif RNA binding domain (RBD) of Y14 and completely masks its RNA binding surface.

Synonyms: Y14-Magoh complex
Functions: mRNA splicing, via spliceosome; nucleus; cytoplasm; mRNA processing; RNA transport; RNA transmembrane transporter activity; nuclear transport
Cell line: in vitro
Purification: cosedimentation through density gradient; fluorescent resonance energy transfer; x-ray crystallography
Reference: PMID 12781131

Subunits (2):
- RBM8A (RNA binding motif protein 8A): RNA-binding protein 8A
- MAGOH (mago homolog, exon junction complex subunit): Protein mago nashi homolog
